A KEGG ortholog group

## Functional classification
- KEGG Orthology (KO) > Not Included in Pathway or Brite > Poorly characterized > Function unknown

Name of this ortholog: uncharacterized protein
KEGG ortholog K09904

## Genes in model organisms
- Escherichia coli K-12 MG1655: yejL

## Cross-references
- COG: COG3082
